IL1R1
Organism: Homo sapiens
Identifier: P14778
Protein name: Interleukin-1 receptor type 1

Regulation collected from pathway and interaction resources:
1. IL1B (Interleukin-1 beta) activates IL1R1 [CellCall, CellTalkDB, Cui2007, DLRP, EMBRACE, Fantom5, Guide2Pharma, HINT, HPMR, HPRD, InnateDB, KEGG, Lit-BM-17, Macrophage, NetPath, Ramilowski2015, SIGNOR, SPIKE, STRING, SignaLink3, UniProt, Wang, connectomeDB2020, iTALK; PMID 62193, 9062193, 9820540, 22426547, 23431173, 7878046, 8142597, 2946959, 7775431, 24166242, 9625767, 17145710, 23331499]
2. IL1RAP (Interleukin-1 receptor accessory protein) activates (majority of sources) or inhibits IL1R1 [Cellinker, HINT, HPRD, InnateDB, NetPath, SIGNOR, SignaLink3, Wang; PMID 11756486, 15866876, 20802483, 22426547, 9371760, 15044087, 9430229, 10854325, 17507369, 7775431, 12530978, 23331499]
3. IL1A (Interleukin-1 alpha) activates IL1R1 [CellCall, CellTalkDB, Cui2007, DLRP, EMBRACE, Fantom5, Guide2Pharma, HPMR, HPRD, InnateDB, KEGG, Kirouac2010, NetPath, Ramilowski2015, SIGNOR, SPIKE, STRING, SignaLink3, UniProt, Wang, connectomeDB2020, iTALK; PMID 29469592946959, 2946959, 8142597, 17507369, 7775431, 7964161, 9565970, 19479203, 7692435, 23331499]
4. IL1RN (Interleukin-1 receptor antagonist protein) inhibits IL1R1 [BioGRID, CellTalkDB, DLRP, EMBRACE, Fantom5, Guide2Pharma, HINT, HPRD, ICELLNET, InnateDB, IntAct, NetPath, Ramilowski2015, SIGNOR, SPIKE, STRING, Wang, connectomeDB2020, iTALK; PMID 11641511, 9062194, 33961781, 20959797, 24332029, 8142597, 91, 7589429, 2876877, 17145710]
5. MYD88 (Myeloid differentiation primary response protein MyD88) inhibits IL1R1 [HINT, HPRD, InnateDB, Macrophage, NetPath, Wang; PMID 12609980, 12659850, 16286016, 16354686, 19940113, 15866876, 15905496, 9430229, 17507369]
6. TRAF6 (TNF receptor-associated factor 6) inhibits IL1R1 [Cui2007, HINT, InnateDB, NetPath, SIGNOR, SPIKE; PMID 12242293, 12609980, 16286016, 16286467, 16354686, 15866876, 19232518, 17145710]
7. IRAK2 (Interleukin-1 receptor-associated kinase-like 2) activates IL1R1 [HINT, HPRD, InnateDB, NetPath, PhosphoPoint, SIGNOR, SPIKE, Wang; PMID 12659850, 9374458, 35486320, 10854325]
8. IL1F10 (Interleukin-1 family member 10) acts on IL1R1 [CellTalkDB, Cellinker, Fantom5, HPRD, Ramilowski2015, connectomeDB2020, iTALK; PMID 11278614]
9. Signalling regulators without a cited paper, each activates IL1R1: IFNA1, IL12A, IL12B, IL12RB1, IL12RB2, IRF6, JAK2, TYK2 [Wang]
10. Signalling regulators without a cited paper, each inhibits IL1R1: IRAK3 [Wang]
11. STAT1 (Signal transducer and activator of transcription 1-alpha/beta) represses transcription of IL1R1 [DoRothEA-A, GEREDB, PAZAR, ReMap, TRRUST, DoRothEA confidence A; PMID 15972639, 19122651]
12. AR (Androgen receptor) regulates transcription of IL1R1 [DoRothEA-reviews, ReMap, DoRothEA confidence A; PMID 17721441]
13. CTNNB1 (Catenin beta-1) induces transcription of IL1R1 [TFactS; PMID 12782598]
14. FOXA1 (Hepatocyte nuclear factor 3-alpha) regulates transcription of IL1R1 [ENCODE-proximal, PAZAR, ReMap, DoRothEA confidence B; PMID 21572391]
15. RORC (Nuclear receptor ROR-gamma) induces transcription of IL1R1 [ExTRI, NTNU.Curated; PMID 20486123]
16. STAT6 (Signal transducer and activator of transcription 6) induces transcription of IL1R1 [TRRUST, DoRothEA confidence D; PMID 8757327]
17. Transcription factors without a cited paper, each regulates transcription of IL1R1: NFKB1 [ARACNe-GTEx, ReMap, RegNetwork, TRED, DoRothEA confidence B]
18. hsa-miR-636 targets the mRNA of IL1R1 [miRTarBase; PMID 31803183]
19. Small molecules without a cited paper, each acts on IL1R1: 444795 [CancerDrugsDB]
20. Binding partners, no direction known: IRAK4 [InnateDB, Macrophage, NetPath, Wang; PMID 12609980, 15905496, 15292196, 17507369]; PIK3R2 [NetPath, Wang; PMID 9360994]; SIGIRR [HPRD, InnateDB; PMID 12925853, 15866876]; TICAM2 [HPRD, SPIKE, Wang; PMID 12721283, 17145710]; TOLLIP [Cui2007, HPRD, NetPath, SPIKE, Wang; PMID 10854325]

Intercellular roles and location: adhesion, cell adhesion, cell surface, extracellular, intracellular, plasma membrane, plasma membrane transmembrane, receptor, secreted, transmembrane, transmembrane predicted
SIGNOR pathways: IL1 Signaling ; SARS-CoV CYTOKINE STORM; iCAF signaling in PDAC
NetPath pathways: Interleukin-1 (IL-1)
SignaLink pathways: JAK/STAT